MNXR204508: reaction in the MetaNetX namespace

Reaction: UDP (MNXM1102128) + cerivastatin-M23-glucuronide (MNXM1582270) + H(+) (MNXM1) = UDP-alpha-D-glucuronate (MNXM1104890) + cerivastatin-M23 (MNXM1582204)
Mass and charge balanced.

The same reaction in each source database:
- VMH CVM23GLUChc: UDP-D-glucuronate + cerivastatin-M23 => h + UDP + cerivastatin-M23-glucuronide
